SynGO synapse annotation of Bsn
Organism: Mus musculus
Type: Gene Ontology causal activity model
Rationale: The paper summarizes the evidence from many original reports. It describes all the interaction partners known so far and describes the function and the role in organizing the synaptic vesicle recycling and the localization of the Ca-channels and in regulating Actin-dynamics and endocytosis as well as its role in regulating synaptic maintenance and integrity.. Experimental description: The paper reviews data from mouse and rat synapses. Table 1 provides species information. Mouse was selected because the function of Bsn has also been shown in KO mice. 21/3/2017 Pim This paper is a review paper that integrates data from mouse and rat studies. I have agreed with annotating against the mouse protein because of KO data mentioned in the review.
Gene products: Bsn

Annotated activities:
1. structural constituent of presynaptic active zone, enabled by Bsn [PMID 26793095]
   occurs in: glutamatergic synapse (part of brain) [PMID 26793095]

2. structural constituent of presynaptic active zone, enabled by Bsn [PMID 26793095]
   occurs in: Schaffer collateral - CA1 synapse [PMID 26793095]

3. structural constituent of presynaptic active zone, enabled by Bsn [PMID 26793095]
   occurs in: GABA-ergic synapse (part of brain) [PMID 26793095]